A lipid-related gene of Caenorhabditis elegans (LIPID MAPS Proteome Database).

EC Number: 1.3.3.6
Catalytic Activity: Acyl-CoA + O(2) = trans-2,3-dehydroacyl-CoA + H(2)O(2).
Cofactor: Name=FAD; Xref=ChEBI:CHEBI:57692; Evidence={ECO:0000250};
Pathway: Lipid metabolism; peroxisomal fatty acid beta-oxidation.
Similarity: Belongs to the acyl-CoA oxidase family. {ECO:0000305}.
Subcellular Location: Peroxisome {ECO:0000250}.
KEGG pathways: alpha-Linolenic acid metabolism; Biosynthesis of unsaturated fatty acids; Peroxisome
GO function: acyl-CoA dehydrogenase activity (IEA); acyl-CoA oxidase activity (IEA); flavin adenine dinucleotide binding (IEA)
GO process: fatty acid beta-oxidation using acyl-CoA oxidase (IEA)
GO component: peroxisome (IEA)
Domains: Acyl-CoA dehydrogenase/oxidase C-terminal; Acyl-CoA dehydrogenase/oxidase, N-terminal; Acyl-CoA dehydrogenase/oxidase, N-terminal and middle domain; Acyl-CoA oxidase; Acyl-CoA oxidase, C-terminal; Acyl-CoA oxidase/dehydrogenase, central domain; Acyl-coenzyme A oxidase, N-terminal

Together, these records describe C48B4.1, Protein C48B4.1 (Caenorhabditis elegans).